MNXR97657: DTTP transport via ATP antiport

Reaction: dTTP [side 1] + ATP [side 2] = dTTP [side 2] + ATP [side 1]
Mass and charge balanced. Transport between compartments.
Compounds:
- dTTP (MNXM394; chebi:37568), C10H13N2O14P3, charge -4, SMILES CC1=CN([C@H]2C[C@H](O)[C@@H](COP(=O)([O-])OP(=O)([O-])OP(=O)([O-])[O-])O2)C(=O)NC1=O
- ATP (MNXM3; chebi:30616), C10H12N5O13P3, charge -4, SMILES NC1=NC=NC2=C1N=CN2[C@@H]1O[C@H](COP(=O)([O-])OP(=O)([O-])OP(=O)([O-])[O-])[C@@H](O)[C@H]1O

The same reaction in each source database:
- BiGG DNDPt44m (DTTP transport via ATP antiport): ATP C10H12N5O13P3 [cytosol] + DTTP C10H13N2O14P3 [mitochondrion] = DTTP C10H13N2O14P3 [cytosol] + ATP C10H12N5O13P3 [mitochondrion]
- VMH DNDPt44m: ATP [mitochondrion] + dTTP [cytosol] => ATP [cytosol] + dTTP [mitochondrion]
